A drug

[Properties]
Formula: C15H21NO2
Exact mass: 247.1572
Mol weight: 247.33

[Efficacy]
Analgesic (narcotic), Opioid receptor agonist

[Targets]
OPRM1

[Pathways of the targets]
Neuroactive ligand-receptor interaction (hsa04080)
Morphine addiction (hsa05032)

[Class]
Neuropsychiatric agent
DG01564  Opioid receptor agonist
DG01563  mu-Opioid receptor agonist
Analgesic
DG01984  Opioid analgesics

Name of this drug: Pethidine (INN)
KEGG drug D08343
Also called: Meperidine

[Classification]
Anatomical Therapeutic Chemical (ATC) classification > N NERVOUS SYSTEM > N02 ANALGESICS > N02A OPIOIDS > N02AB Phenylpiperidine derivatives > N02AB02 Pethidine
Drug groups > Neuropsychiatric agent > DG01564  Opioid receptor agonist > DG01563  mu-Opioid receptor agonist > DG00816  Pethidine
Drug groups > Analgesic > DG01984  Opioid analgesics > DG00816  Pethidine
Target-based classification of drugs > G Protein-coupled receptors > Rhodopsin family > Opioid > OPRM1
Narcotics and psychotropics in Japan [br08308.html] > Narcotics by Control Act Article 2 Table 1 (76 substances)

[Comment]
Synthesis opioid
Phenylpiperidine derivative
Same as: C07128
ATC code: N02AB02
Chemical structure group: DG00816
Product (DG00816): D01383<JP/US>

[Cross-references]
CAS: 57-42-1
PubChem: 96025030
ChEBI: 6754
LigandBox: D08343
J-GLOBAL: J4.578K
